5,20-epoxy-9alpha-hydroxytaxa-11-en-4alpha-yl acetate:oxygen 9-oxidoreductase
KEGG reaction R13551

Equation:
5,20-Epoxy-9alpha-hydroxytaxa-11-en-4alpha-yl acetate + 2-Oxoglutarate + Oxygen <=> 5,20-Epoxy-9-oxotaxa-11-en-4alpha-yl acetate + Succinate + CO2 + H2O

Compounds:
  H2O (C00001, H2O)
  Oxygen (C00007, O2)
  CO2 (C00011, CO2)
  2-Oxoglutarate (C00026, C5H6O5)
  Succinate (C00042, C4H6O4)
  5,20-Epoxy-9alpha-hydroxytaxa-11-en-4alpha-yl acetate (C23070, C22H34O4)
  5,20-Epoxy-9-oxotaxa-11-en-4alpha-yl acetate (C23071)

Substrate-product pairs:
  5,20-Epoxy-9alpha-hydroxytaxa-11-en-4alpha-yl acetate / 5,20-Epoxy-9-oxotaxa-11-en-4alpha-yl acetate (RC00127)

Pathways:
  Diterpenoid biosynthesis (map00904)
  Metabolic pathways (map01100)
  Biosynthesis of secondary metabolites (map01110)

Enzymes:
  4alpha,5beta-5,20-epoxytax-11-ene-4,9-diol 9-dehydrogenase (EC 1.14.20.16)
